Organism: Homo sapiens
Source: CORUM
Purification: coimmunoprecipitation
Reference: PMID 10855792

Subunits (2):
- BRCA1 (BRCA1 DNA repair associated): Breast cancer type 1 susceptibility protein
- VCP (valosin containing protein): Transitional endoplasmic reticulum ATPase

Complex: BRCA1-VCP complex
VCP participates in the DNA damage-repair function as an ATP transporter, possibly facilitating the transcription-coupled repair.
Functions: nucleus; DNA repair
Disease: BRCA1 is involved in breast cancer.
